Automatic matches of the figure's words to Homo sapiens gene names (unchecked): TBX1, TMEM37, ZNF346, MYC, ARRB1, ARRB2, ERF, ETF1, CDKN2A

Caption: Plant hormone signal transduction pathway and phenylpropanoid biosynthesis pathway related to mesocotyl elongation. (A) Key nodes of plant hormone signaling pathway. The green box represents the node that responds to exogenous SA, the blue box represents the node that responds to exogenous 6-BA, and the red font represents the node that responds to exogenous SA–6-BA. TGA: TGACG motif binding protein; PR-1: pathogenesis-related protein-1; JAR-1: jasmonic acid resistant 1; JAZ: Jasmonate ZIM-domain; MYC: myelocytomatosis; ERF: ethylene responsive factor; PIF4: phytochrome interacting factor 4; ARR-A: type-A response regulators; ARR-B: type-B response regulators; DELLA: aspartic acid–glutamic acid–leucine–leucine–alanine; AUXI: Auxin/indole-3-acetic acid; ARF: auxin response factor; SAUR: small auxin-up RNA; GH3: Gretchen Hagen 3; BZR1: brassinazole resistant 1; BRI1: brassinosteroid insensitive 1; TCH4: xyloglucan endotransglucosylase/hydrolase (XTH) family member. (B) Phenylpropanoid biosynthesis pathway
Paper: The Mechanism of Exogenous Salicylic Acid and 6-Benzylaminopurine Regulating the Elongation of Maize Mesocotyl. Xue Qi, et al. Int J Mol Sci. 2024 Jun;25(11). PMC11172663, F11
Pathway figure: Plant hormone signal transduction pathway and phenylpropanoid biosynthesis pathway related to mesocotyl elongation
